LRIG1 (Homo sapiens): relations recorded in Comparative Toxicogenomics Database
Gene-to-gene relations here were derived automatically, often by joining two papers through a shared chemical. They need not mean that one gene acts on the other.

LRIG1 changes the state of EGFR [PMID 8639530, 21431282].
LRIG1 controls expression of TNF [PMID 22241084].
LRIG1 has its expression controlled by ESR2 [PMID 19059307]; INS [PMID 28628672]; NOG [PMID 27188386]; PIK3CA [PMID 20453058]; TGFB1 [PMID 30165855].
LRIG1 is affected by 17beta-estradiol [PMID 30165855, 31614463]; 17beta-hydroxy-5alpha-androstan-3-one [PMID 29581250]; 2,3,7,8-tetrachlorodibenzodioxine [PMID 20106945, 21632981, 26238291, 26290441]; 3-isobutyl-1-methyl-7H-xanthine [PMID 28628672]; 4,4'-sulfonyldiphenol [PMID 31601247]; Arsenic [PMID 18414638]; CGP 52608 [PMID 28238834]; Enterolactone [PMID 19167446]; FR900359 [PMID 37730182]; N-methyl-4-phenylpyridinium [PMID 24810058]; Resveratrol [PMID 19167446]; S-(1,2-dichlorovinyl)-L-cysteine [PMID 35811015]; aflatoxin B1 [PMID 21641981, 27153756]; all-trans-retinoic acid [PMID 21934132]; aristolochic acid A [PMID 33212167]; benzo[a]pyrene [PMID 22316170, 26238291, 30157460]; benzo[a]pyrene diol epoxide I [PMID 20382639]; benzo[e]pyrene [PMID 30157460]; bis(2-ethylhexyl) phthalate [PMID 31163220]; bisphenol A [PMID 31601247]; bisphenol F [PMID 28628672]; cadmium atom [PMID 35301059]; calcitriol [PMID 21592394]; cisplatin [PMID 27392435]; clothianidin [PMID 31626844].
LRIG1 is affected by copper(II) sulfate [PMID 19549813]; coumestrol [PMID 19167446]; crocidolite asbestos [PMID 29523930]; cyclosporin A [PMID 25562108]; cytarabine [PMID 21198554]; dexamethasone [PMID 28628672]; dipotassium bis[mu-tartrato(4-)]diantimonate(2-) trihydrate [PMID 28713220]; dorsomorphin [PMID 27188386]; ethyl methanesulfonate [PMID 23649840]; fulvestrant [PMID 31601247]; indometacin [PMID 28628672]; lead(0) [PMID 28903495]; lipopolysaccharide [PMID 35811015]; menadione [PMID 20044591]; methapyrilene [PMID 30157460]; methyl methanesulfonate [PMID 23649840, 26011545]; panobinostat [PMID 26272509, 27188386]; phenylmercury acetate [PMID 26272509, 27188386]; progesterone [PMID 20864642]; quercetin [PMID 21632981]; raloxifene hydrochloride [PMID 14699072, 19059307]; silicon dioxide [PMID 25895662]; sodium arsenite [PMID 28713220]; sulforaphane [PMID 31838189]; sunitinib [PMID 31533062].
LRIG1 is affected by tamoxifen [PMID 14699072, 19059307]; testosterone [PMID 21592394]; trichostatin A [PMID 15901671, 24935251, 26272509, 27188386]; urethane [PMID 28818685]; valproic acid [PMID 15901671, 19101580, 23179753, 24935251, 26272509, 27188386 and 2 more]; vorinostat [PMID 26272509, 27188386].
LRIG1 is in a complex with RORA.